Pf-5 pyoverdine biosynthetic gene cluster from Pseudomonas protegens Pf-5 (MIBiG BGC0000413)

Organism: Pseudomonas protegens Pf-5 (NCBI taxon 220664)
Biosynthetic class: NRPS, Type I
Locus: CP000076.1, positions 4702146-4877199
Annotation: completeness unknown, quality questionable.

Compounds
- Pf-5 pyoverdine: C48H68N15O20+, 1174.4760 Da; SMILES C[C@@H]1NC(=O)[C@@H](NC(=O)[C@H](CCCCN)NC(=O)[C@@H](CCCN(O)C=O)NC(=O)[C@H](CC(=O)O)NC(=O)[C@@H]2CCNC3=C(NC(=O)CCC(=O)O)C=C4C=C(O)C(O)=CC4=[N+]32)[C@@H](C)OC(=O)[C@H](CCCCN)NC(=O)[C@@H](CCCN(O)C=O)NC(=O)[C@@H](C)NC1=O; bioactivity: siderophore; database ids npatlas:NPA014047

Assembly line
Modules named Unk have no recorded position, so they may be out of order or listed twice.
Module Unk01 on pvdD (NRPS type1): adenylation selecting alanine [Structure-based inference [PMID 23222724]]
Module Unk02 on pvdD (NRPS type1): adenylation selecting N5-formyl-N5-hydroxyornithine [Structure-based inference; Homology]
Module Unk03 on pvdD (NRPS type1): adenylation selecting lysine [Structure-based inference [PMID 23222724]]
Module Unk04 on pvdJ (NRPS type1): adenylation selecting threonine [Structure-based inference [PMID 23222724]]
Module Unk05 on pvdJ (NRPS type1): adenylation selecting alanine [Structure-based inference [PMID 23222724]]
Module Unk06 on pvdI (NRPS type1): adenylation selecting aspartic acid [Structure-based inference; Homology]
Module Unk07 on pvdI (NRPS type1): adenylation selecting N5-formyl-N5-hydroxyornithine [Structure-based inference; Homology]
Module Unk08 on pvdI (NRPS type1): adenylation selecting lysine [Structure-based inference [PMID 23222724]]
Module Unk09 on pvdL (NRPS type1): adenylation selecting glutamic acid [Structure-based inference [PMID 23222724]]
Module Unk10 on pvdL (NRPS type1): adenylation selecting tyrosine [Structure-based inference [PMID 23222724]]
Module Unk11 on pvdL (NRPS type1): adenylation selecting 2,4-diaminobutyric acid [Structure-based inference [PMID 23222724]]

Genes, in cluster order
- PFL_4077 (AAY93338.1): MgtC family protein
- mgtA_2 (PFL_4078, AAY93339.1): magnesium-importing ATPase. predicted role: other; EC 3.6.3.2
- pvdA (PFL_4079, AAY93340.1): L-ornithine 5-monooxygenase PvdA. predicted role: biosynthetic; domains Orn_monoox
- fpvI (PFL_4080, AAY93341.2): RNA polymerase sigma-70 factor, ECF subfamily, FpvI. predicted role: regulatory
- PFL_4081 (AAY93342.1): efflux transporter, RND family, MFP subunit. predicted role: transport
- PFL_4082 (AAY93343.1): efflux ABC transporter, ATP-binding/permease protein. predicted role: transport
- PFL_4083 (AAY93344.1): efflux transporter, outer membrane factor lipoprotein, NodT family. predicted role: transport
- PFL_4084 (AAY93345.1): conserved hypothetical protein
- PFL_4085 (AAY93346.1): conserved hypothetical protein
- pvdP (PFL_4086, AAY93347.2): chromophore maturation protein PvdP. predicted role: biosynthetic; domains PvdP
- pvdM (PFL_4087, AAY93348.2): putative dipeptidase precursor
- pvdN (PFL_4088, AAY93349.1): chromophore maturation protein PvdN. predicted role: biosynthetic, additional; domain order Aminotran_5
- pvdO (PFL_4089, AAY93350.1): chromophore maturation protein PvdO. predicted role: biosynthetic; domains PvdO
- pvdF (PFL_4090, AAY93351.2): N(5)-hydroxyornithine transformylase PvdF
- pvdE (PFL_4091, AAY93352.1): pyoverdine ABC transporter, permease/ATP-binding protein PvdE. predicted role: transport
- fpvA (PFL_4092, AAY93353.1): TonB-dependent outermembrane ferripyoverdine receptor FpvA. predicted role: transport
- pvdD (PFL_4093, AAY93354.1): non-ribosomal peptide synthetase PvdD. predicted role: biosynthetic; domain order Condensation_LCL - AMP-binding - PCP - Epimerization - TIGR01720 - Condensation_DCL - AMP-binding - PCP - Epimerization - TIGR01720 - Condensation_DCL - AMP-binding - PCP
- pvdJ (PFL_4094, AAY93355.1): non-ribosomal peptide synthetase PvdJ. predicted role: biosynthetic; domain order Condensation_LCL - AMP-binding - PCP - Condensation_LCL - AMP-binding - PCP
- pvdI (PFL_4095, AAY93356.2): non-ribosomal peptide synthetase PvdI. predicted role: biosynthetic; domain order Condensation_LCL - AMP-binding - PCP - Condensation_LCL - AMP-binding - PCP - Epimerization - TIGR01720 - Condensation_DCL - AMP-binding - PCP
- PFL_4096 (AAY93357.2): siderophore-interacting protein. predicted role: other
- PFL_4097 (AAY93358.1): thioesterase. predicted role: biosynthetic, additional; domain order Thioesterase
- PFL_4098 (AAY93359.1): transporter, major facilitator family. predicted role: transport
- PFL_4099 (AAY93360.1): transcriptional regulator, TetR family. predicted role: regulatory
- gdh (PFL_4100, AAY93361.1): glucose 1-dehydrogenase. predicted role: biosynthetic, additional; domain order PKS_KR; EC 1.1.1.47
- PFL_4101 (AAY93362.1): glycosyl hydrolase, family 15
- PFL_4102 (AAY93363.1): conserved hypothetical protein
- PFL_4103 (AAY93364.1): conserved hypothetical protein
- PFL_4104 (AAY93365.1): alpha/beta hydrolase family protein. predicted role: biosynthetic, additional; domains PF00561, Abhydrolase_6
- PFL_4105 (AAY93366.1): conserved hypothetical protein
- PFL_4106 (AAY93367.1): NAD dependent epimerase/dehydratase family protein. predicted role: biosynthetic, additional
- PFL_4107 (AAY93368.1): conserved hypothetical protein
- PFL_4108 (AAY93369.2): transcriptional regulator, AraC family. predicted role: regulatory
- inhA (PFL_4109, AAY93370.1): isonitrile hydratase InhA
- PFL_4110 (AAY93371.1): conserved hypothetical protein
- PFL_4111 (AAY93372.1): translocator protein, LysE family. predicted role: transport
- PFL_4112 (AAY93373.1): transcriptional regulator, GntR family/aminotransferase, classes I and II family protein. predicted role: biosynthetic, additional; domain order Aminotran_1_2
- str (PFL_4113, AAY93374.2): streptomycin 3''-kinase. predicted role: biosynthetic, additional; domains APH; EC 2.7.1.87
- PFL_4114 (AAY93375.1): conserved hypothetical protein. domain order Polyketide_cyc2
- PFL_4115 (AAY93376.1): ADP-ribosylglycohydrolase family protein
- PFL_4116 (AAY93377.1): conserved hypothetical protein
- peaD (PFL_4117, AAY93378.1): quinohemoprotein amine dehydrogenase, beta subunit PeaD. EC 1.4.9.1
- peaC (PFL_4118, AAY93379.2): quinohemoprotein amine dehydrogenase, gamma subunit PeaC. EC 1.4.9.1
- peaB (PFL_4119, AAY93380.1): putative quinohemoprotein amine dehydrogenase modification protein PeaB. predicted role: biosynthetic; domains Quinohemoprotein_rSAM_RRE, PF04055, Fer4_12, TIGR04085
- peaA (PFL_4120, AAY93381.1): quinohemoprotein amine dehydrogenase, alpha subunit PeaA. EC 1.4.9.1
- PFL_4121 (AAY93382.1): KWG repeat protein
- PFL_4122 (AAY93383.1): HAD hydrolase, family IA, variant 3. predicted role: biosynthetic, additional
- PFL_4123 (AAY93384.1): putative 2-isopropylmalate synthase. predicted role: biosynthetic, additional; domains HMGL-like; EC 2.3.3.13
- PFL_4124 (AAY93385.2): transcriptional regulator, AraC family. predicted role: regulatory
- PFL_4125 (AAY93386.1): drug resistance transporter, EmrB/QacA family. predicted role: transport
- PFL_4126 (AAY93387.1): auxiliary transport protein, membrane fusion protein family. predicted role: transport
- PFL_4127 (AAY93388.1): efflux transporter, outer membrane factor lipoprotein, NodT family. predicted role: transport
- PFL_4128 (AAY93389.1): conserved hypothetical protein
- PFL_4129 (AAY93390.1): conserved hypothetical protein
- peaE (PFL_4130, AAY93391.1): phenylacetaldehyde dehydrogenase PeaE. predicted role: biosynthetic, additional; domains Aldedh; EC 1.2.1.39
- PFL_4131 (AAY93392.1): amidohydrolase family protein
- peaF (PFL_4132, AAY93393.1): phenylethylamine degradation protein PeaF. predicted role: biosynthetic, additional; domains Trp_halogenase
- PFL_4133 (AAY93394.1): conserved hypothetical protein. predicted role: biosynthetic, additional
- peaH (PFL_4134, AAY93395.1): 2-phenylethylamine uptake protein PeaH. predicted role: transport
- peaR (PFL_4135, AAY93396.1): sigma-54 dependent transcriptional activator PeaR. predicted role: regulatory
- aphA_2 (PFL_4136, AAY93397.1): acetylpolyamine aminohydrolase
- PFL_4137 (AAY93398.2): N-carbamyl-L-amino acid amidohydrolase. predicted role: biosynthetic, additional; EC 3.5.1.87
- PFL_4138 (AAY93399.1): transporter, major facilitator family. predicted role: transport
- PFL_4139 (AAY93400.1): transcriptional regulator, LysR family. predicted role: regulatory
- mrdA_1 (PFL_4140, AAY93401.1): penicillin-binding protein 2. EC 3.4.16.4
- PFL_4146 (AAY93402.2): integral membrane protein, DUF6 family. predicted role: transport
- PFL_4147 (AAY93403.1): putative lipoprotein
- PFL_4148 (AAY93404.1): transcriptional regulator, TetR family. predicted role: regulatory
- PFL_4149 (AAY93405.1): short chain dehydrogenase/reductase family protein. predicted role: biosynthetic, additional; domain order PKS_KR
- PFL_4150 (AAY93406.1): DsbA-like thioredoxin domain protein
- PFL_4151 (AAY93407.1): peptidase, M24 family. predicted role: biosynthetic, additional; EC 3.4.-.-
- PFL_4152 (AAY93408.1): aminotransferase, class V. predicted role: biosynthetic, additional; domain order Aminotran_5
- PFL_4153 (AAY93409.1): translocator protein, LysE family. predicted role: transport
- PFL_4154 (AAY93410.1): putative lipoprotein
- msuE (PFL_4155, AAY93411.1): NADH-dependent FMN reductase
- msuD (PFL_4156, AAY93412.1): methanesulfonate sulfonatase MsuD. predicted role: biosynthetic, additional; EC 1.14.14.5
- msuC (PFL_4157, AAY93413.2): putative monooxygenase MsuC. predicted role: biosynthetic, additional; domains Acyl-CoA_dh_N, Acyl-CoA_dh_1
- PFL_4158 (AAY93414.1): sigma-54 dependent transcriptional regulator. predicted role: regulatory
- PFL_4159 (AAY93415.1): antibiotic biosynthesis monooxygenase
- soxR (PFL_4160, AAY93416.1): redox-sensitive transcriptional activator SoxR. predicted role: regulatory
- PFL_4162 (AAY93418.1): organic radical activating enzyme family protein. predicted role: biosynthetic, additional; domains Fer4_12
- PFL_4163 (AAY93419.1): histidine kinase. predicted role: regulatory; domains Pkinase
- PFL_4164 (AAY93420.1): conserved hypothetical protein
- PFL_4165 (AAY93421.1): lipoprotein, NLPA family
- PFL_4166 (AAY93422.1): putative ABC transporter, permease protein. predicted role: transport
- PFL_4167 (AAY93423.1): monooxygenase, DszC family. predicted role: biosynthetic, additional; domains Acyl-CoA_dh_N, Acyl-CoA_dh_M, Acyl-CoA_dh_1
- PFL_4168 (AAY93424.1): glyoxalase family protein
- PFL_4169 (AAY93425.1): PepSY-associated TM helix domain protein
- PFL_4170 (AAY93426.1): conserved hypothetical protein
- PFL_4171 (AAY93427.1): conserved hypothetical protein
- PFL_4172 (AAY93428.1): conserved hypothetical protein
- PFL_4173 (AAY93429.2): cation ABC transporter, MZT family, periplasmic cation-binding protein. predicted role: transport
- PFL_4174 (AAY93430.1): cation ABC transporter, MZT family, ATP-binding protein. predicted role: transport
- PFL_4175 (AAY93431.1): cation ABC transporter, MZT family, permease protein. predicted role: other
- PFL_4176 (AAY93432.1): conserved hypothetical protein
- PFL_4177 (AAY93433.1): methyltransferase domain protein
- PFL_4178 (AAY93434.1): MbtH-like protein. predicted role: biosynthetic, additional
- pvdH (PFL_4179, AAY93435.2): 2,4-diaminobutyrate 4-transaminase. predicted role: biosynthetic, additional; domain order Aminotran_3; EC 2.6.1.76
- PFL_4180 (AAY93436.1): sensor histidine kinase. predicted role: regulatory
- PFL_4181 (AAY93437.1): DNA-binding response regulator. predicted role: regulatory
- dsbD (PFL_4182, AAY93438.1): thiol:disulfide interchange protein DsbD. EC 1.8.1.8
- PFL_4183 (AAY93439.1): antioxidant, AhpC family. predicted role: other; EC 1.11.1.15
- dsbG (PFL_4184, AAY93440.1): thiol:disulfide interchange protein DsbG. predicted role: biosynthetic, additional; EC 5.3.4.1
- PFL_4185 (AAY93441.1): alpha/beta hydrolase family protein. predicted role: biosynthetic, additional; domains Abhydrolase_6, PF00561
- PFL_4186 (AAY93442.1): conserved hypothetical protein
- PFL_4187 (AAY93443.1): conserved hypothetical protein
- PFL_4188 (AAY93444.1): conserved hypothetical protein
- pvdL (PFL_4189, AAY93445.1): non-ribosomal peptide synthetase PvdL. predicted role: biosynthetic; domain order CAL_domain - PCP - Condensation_LCL - AMP-binding - PCP - Condensation_LCL - AMP-binding - PCP - Epimerization - TIGR01720 - Condensation_DCL - AMP-binding - PCP
- pvdS (PFL_4190, AAY93446.1): RNA polymerase sigma-70 factor, ECF subfamily, PvdS. predicted role: regulatory
- pvdY (PFL_4191, AAY93447.1): pyoverdine biosynthesis protein

References: PMID 8704959, PMID 10383985, PMID 23222724